Possible Mus musculus genes, matched automatically to the figure's text: nd, Fbp1, Hst4, Hst3, Mp

Caption: (A) Flux directions between glycolysis and the PP pathway. (B) Relative flux of the PP pathway (R5P from either G6P or G3P/S7P). (C) Relative flux of the PP pathway (E4P vs. P5P). (D) Relative flux of the glycolytic pathway (PEP through the PP pathway). Metabolic flux ratios between glycolysis and the PP pathway of wild-type (black: top values), fbp1Δ (blue: mid-upper values), hst3Δ hst4Δ sir2Δ (green: mid-lower values) and hst3Δ hst4Δ sir2Δ fbp1Δ (red: bottom values) cells during exponential growth on glucose. Relative flux in converging pathways (in %) as determined using FiatFlux for two nodes and one enzyme reaction in central carbon metabolism. The values are expressed as the means ± standard deviations. The minus values represent reverse flux in metabolic reaction. The values in the solid box were directly inferred from the analysis of local 13C patterns, whereas the other values are the calculated complements. The experiments were repeated twice. A representative experiment is shown. G6P: glucose 6-phosphate, G3P: glycerol 3-phosphate, PEP: phosphoenolpyruvate, R5P: ribose 5-phosphate, E4P: erythrose 4-phosphate, S7P: sedoheptulose 7-phosphate, ub: upper bounds, PP pathway: pentose phosphate pathway.
Paper: The combination of NAD+-dependent deacetylase gene deletion and the interruption of gluconeogenesis causes increased glucose metabolism in budding yeast. Hiroshi Masumoto, et al. PLoS One. 2018;13(3):e0194942. PMC5868833, F4
Pathway figure: The combination of NAD+-dependent deacetylase gene deletion and the interruption of gluconeogenesis causes increased glucose metabolism in budding yeast
